TPD52L3 (Homo sapiens): relations recorded in Comparative Toxicogenomics Database

TPD52L3 is affected by (+)-catechin [PMID 24763279]; 17beta-estradiol [PMID 31614463]; benzo[a]pyrene [PMID 27901495]; fenfluramine [PMID 22140631]; malathion [PMID 37047231]; perfluorononanoic acid [PMID 25812627]; perfluorooctane-1-sulfonic acid [PMID 25812627]; perfluorooctanoic acid [PMID 25812627]; silicon dioxide [PMID 25895662].